pacsin3 (ZFIN:ZDB-GENE-040426-984)
Organism: Danio rerio
Type: Gene Ontology causal activity model

Annotated activities:
- pacsin3 acts causally upstream of or within notochord cell differentiation [mutant phenotype: PMID 19997509]
- pacsin3 acts causally upstream of or within notochord formation [mutant phenotype: PMID 19997509]
Other statements:
- pacsin3 (located in plasma membrane) [direct assay: PMID 19997509]